Cholesteryl-beta-D-glucoside (cpd02405) in ModelSEED biochemistry

formula C33H56O6, charge 0, mass 548.0; SMILES CC(C)CCC[C@@H](C)[C@H]1CC[C@H]2[C@@H]3CC=C4C[C@@H](O[C@@H]5O[C@H](CO)[C@@H](O)[C@H](O)[C@H]5O)CC[C@]4(C)[C@H]3CC[C@]12C; InChIKey FSMCJUNYLQOAIM-UQBZCTSOSA-N

Synonyms: (3beta)-cholest-5-en-3-yl D-glucopyranoside; (3beta)-cholest-5-en-3-yl-beta-D-glucopyranoside; Cholesterol glucoside; Cholesteryl glucoside; O-beta-D-glucosyl-cholesterol; O-glucosyl-cholesterol; cholest-5-en-3beta-yl beta-D-glucopyranoside; cholesterol beta-D-glucoside

KEGG C03855; MetaCyc CPD-556; ChEBI 17495

Formed in:
- Cholesterol + UDP-GLUCOSE <=> UDP + H+ + Cholesteryl-beta-D-glucoside (rxn22416, EC 2.4.1.173)
- UDP-glucose + Cholesterol <=> UDP + H+ + Cholesteryl-beta-D-glucoside (rxn37109, EC 2.4.1.173)
- Cholesterol + Glucocerebroside <=> Cholesteryl-beta-D-glucoside + an N-acylsphing-4-enine (rxn54439)
- Cholesterol + beta-D-glucosyl-(1<->1')-N-hexadecanoylsphing-4-enine <=> Cholesteryl-beta-D-glucoside + sphing-4-enine-16-ceramide (rxn54445)
- Cholesterol + beta-D-glucosyl-N-(9Z-octadecenoyl)-sphing-4E-enine <=> Cholesteryl-beta-D-glucoside + N-(9Z-octadecenoyl)-sphing-4-enine (rxn54446)
- Cholesterol + beta-D-glucosyl-N-octanoylsphing-4E-enine <=> Cholesteryl-beta-D-glucoside + N-octanoylsphing-4-enine (rxn56893)
- Cholesterol + beta-D-glucosyl-N-dodecanoylsphing-4-enine <=> Cholesteryl-beta-D-glucoside + N-dodecanoylsphing-4-enine (rxn56894)
- Cholesterol + beta-D-glucosyl-(1<->1)-N-octadecanoylsphing-4-enine <=> Cholesteryl-beta-D-glucoside + N-octadecanoylsphing-4-enine (rxn56895)
- Cholesterol + beta-D-glucosyl-(1<->1')-N-(15Z-tetracosenoyl)-sphing-4-enine <=> Cholesteryl-beta-D-glucoside + N-(15Z-tetracosenoyl)-sphing-4-enine (rxn56896)
Consumed in:
- H2O + Cholesteryl-beta-D-glucoside => D-Glucose + Cholesterol (rxn01065, EC 3.2.1.104)
- H2O + Cholesteryl-beta-D-glucoside <=> Cholesterol + beta-D-Glucose (rxn15207, EC 3.2.1.104)
- H2O + Cholesteryl-beta-D-glucoside <=> Cholesterol + alpha-D-Glucose (rxn15208, EC 3.2.1.104)